Ortholog: mitochondrial import inner membrane translocase subunit TIM23
KEGG ortholog K17794
Symbol: TIM23

Pathways
- Longevity regulating pathway - worm (map04212)

Functional classification
- KEGG Orthology (KO) > Brite Hierarchies > Protein families: genetic information processing > Mitochondrial biogenesis
- KEGG Orthology (KO) > Brite Hierarchies > Protein families: signaling and cellular processes > Transporters
- Mitochondrial biogenesis > Mitochondrial protein import machinery > Inner mambrane > TIM23 complex
- Transporters > Other transporters > Primary active transporters

Genes in model organisms
- Homo sapiens (human): TIMM23, TIMM23B
- Mus musculus (house mouse): Timm23
- Drosophila melanogaster (fruit fly): Tim23
- Caenorhabditis elegans (nematode): timm-23
- Saccharomyces cerevisiae (budding yeast): TIM23
- Arabidopsis thaliana (thale cress): TIM23-1, TIM23-2, TIM23-3
- Rattus norvegicus (rat): Timm23
- Danio rerio (zebrafish): timm23b, timm23a
- Schizosaccharomyces pombe (fission yeast): tim23
- Oryza sativa japonica (Japanese rice): 107280275, 107281588, 4330283, 4331390, 4349135

Cross-references
- COG: COG5596
- GO: 0015450 0030943
- TC: 3.A.8.1

References
- Popov-Celeketic D et al. Active remodelling of the TIM23 complex during translocation of preproteins into mitochondria. EMBO J 27:1469-80 (2008) doi:10.1038/emboj.2008.79
- Guo Y et al. Tim50, a component of the mitochondrial translocator, regulates mitochondrial integrity and cell death. J Biol Chem 279:24813-25 (2004) doi:10.1074/jbc.M402049200
